FBXW7 (F-box and WD repeat domain containing 7)
Homo sapiens, CollecTRI2

Regulator class: candidate transcription cofactor
Content: signed links from curated resources and from text mining of abstracts (ExTRI2); counts in brackets are statements of an increase or a decrease

Activated targets (46):
- ABCB4 (ATP binding cassette subfamily B member 4): ExTRI2; PMID 32457290
- ACAN (aggrecan): ExTRI2 (2 up, 0 down); PMID 35058228, 32572904
- ATG7 (autophagy related 7): ExTRI2 (3 up, 0 down); PMID 37249289, 38055341
- BAK1 (BCL2 antagonist/killer 1): ExTRI2; PMID 37249289, 36481094
- BAX (BCL2 associated X, apoptosis regulator): ExTRI2; PMID 37249289, 36481094
- BECN1 (beclin 1): ExTRI2 (3 up, 0 down); PMID 37249289, 38055341
- BLNK (B cell linker): ExTRI2; PMID 34487730
- CCL7 (C-C motif chemokine ligand 7): ExTRI2 (3 up, 0 down); PMID 31246581
- CD274 (CD274 molecule): ExTRI2; PMID 35081978
- CDKN1B (cyclin dependent kinase inhibitor 1B): ExTRI2; PMID 20023701
- CDKN1C (cyclin dependent kinase inhibitor 1C): ExTRI2; PMID 20023701
- COL2A1 (collagen type II alpha 1 chain): ExTRI2; PMID 35058228
- CORO1A (coronin 1A): ExTRI2; PMID 20023701
- DCTN6 (dynactin subunit 6): ExTRI2; PMID 32016952, 17569795, 19587092
- EYA1 (EYA transcriptional coactivator and phosphatase 1): ExTRI2; PMID 24752894
- FBXO32 (F-box protein 32): ExTRI2; PMID 27925341
- GLI1 (GLI family zinc finger 1): ExTRI2; PMID 35810662
- GSK3B (glycogen synthase kinase 3 beta): ExTRI2; PMID 35402194
- HDAC2 (histone deacetylase 2): ExTRI2 (2 up, 0 down); PMID 33369138
- HDAC4 (histone deacetylase 4): ExTRI2; PMID 34853524
- IFIH1 (interferon induced with helicase C domain 1): ExTRI2; PMID 32371478
- IKZF1 (IKAROS family zinc finger 1): ExTRI2; PMID 25655195
- IL23A (interleukin 23 subunit alpha): ExTRI2 (2 up, 0 down); PMID 37843504
- IL4 (interleukin 4): ExTRI2; PMID 36719036
- KIAA0586 (KIAA0586): ExTRI2; PMID 34518642
- L1CAM (L1 cell adhesion molecule): ExTRI2; PMID 34933203, 33872388
- LDHA (lactate dehydrogenase A): ExTRI2 (2 up, 0 down); PMID 37095099, 35359405
- MAP1LC3A (microtubule associated protein 1 light chain 3 alpha): ExTRI2 (2 up, 0 down); PMID 37249289
- MMP9 (matrix metallopeptidase 9): ExTRI2; PMID 29097832, 32669331
- MYH7 (myosin heavy chain 7): ExTRI2; PMID 32380038
- MYOG (myogenin): ExTRI2; PMID 27925341
- NOTCH2 (notch receptor 2): ExTRI2; PMID 31195063
- NPPA (natriuretic peptide A): ExTRI2; PMID 32380038
- NPPB (natriuretic peptide B): ExTRI2; PMID 32380038
- RIGI (RNA sensor RIG-I): ExTRI2 (2 up, 0 down); PMID 28287082
- SFN (stratifin): ExTRI2; PMID 29408378
- SHOC2 (SHOC2 leucine rich repeat scaffold protein): ExTRI2; PMID 30865892, 31010381
- SIX1 (SIX homeobox 1): ExTRI2; PMID 32380038
- SLC1A5 (solute carrier family 1 member 5): ExTRI2; PMID 33162818
- SLC29A1 (solute carrier family 29 member 1 (Augustine blood group)): ExTRI2 (3 up, 0 down); PMID 28765935
- SMAD7 (SMAD family member 7): ExTRI2; PMID 29198712
- TGM2 (transglutaminase 2): ExTRI2; PMID 33872388, 34933203
- TRIM63 (tripartite motif containing 63): ExTRI2; PMID 27925341
- TXNIP (thioredoxin interacting protein): ExTRI2; PMID 26983463, 28765935
- VDR (vitamin D receptor): ExTRI2; PMID 30606768
- ZBTB16 (zinc finger and BTB domain containing 16): ExTRI2; PMID 34802056

Repressed targets (136):
- WDR62 (WD repeat domain 62): ExTRI2; PMID 30566428
- FLT1 (fms related receptor tyrosine kinase 1): ExTRI2 (0 up, 2 down); PMID 33791023
- CCNE1 (cyclin E1): ExTRI2 (2 up, 2 down); PMID 24879440, 21460851, 30209015, 22923510, 18541364, 36934104, 23359684, 23324394 and 4 more
- RICTOR (RPTOR independent companion of MTOR complex 2): ExTRI2 (0 up, 3 down); PMID 25897075
- DAB2IP (DAB2 interacting protein): ExTRI2 (0 up, 3 down); PMID 24912918, 27036023
- MTOR (mechanistic target of rapamycin kinase): ExTRI2 (2 up, 6 down); PMID 33822486, 31119177, 34298040, 31113922, 23454868, 37262995, 24253377, 36787291 and 5 more
- IL5 (interleukin 5): ExTRI2; PMID 36719036
- NR3C1 (nuclear receptor subfamily 3 group C member 1): ExTRI2; PMID 23228967
- PTEN (phosphatase and tensin homolog): ExTRI2; PMID 28772241
- CDKN1A (cyclin dependent kinase inhibitor 1A): ExTRI2 (2 up, 2 down); PMID 30838725, 35840806, 36775446, 18391985, 35058228, 32437091
- BBC3 (BCL2 binding component 3): ExTRI2; PMID 23228967
- GATA2 (GATA binding protein 2): ExTRI2 (0 up, 5 down); PMID 25670854, 35203681
- IL1B (interleukin 1 beta): ExTRI2; PMID 32900488
- BMF (Bcl2 modifying factor): ExTRI2; PMID 33658012
- NRF1 (nuclear respiratory factor 1): ExTRI2 (0 up, 2 down); PMID 21953459, 23623971
- IL13 (interleukin 13): ExTRI2; PMID 36719036
- HK2 (hexokinase 2): ExTRI2 (2 up, 2 down); PMID 36718661, 32424132, 37095099, 34954904
- HEY1 (hes related family bHLH transcription factor with YRPW motif 1): ExTRI2; PMID 14672936
- HIF1A (hypoxia inducible factor 1 subunit alpha): ExTRI2 (0 up, 3 down); PMID 21964756, 37183425, 32572904, 29910683, 33438204, 30510140
- CDH2 (cadherin 2): ExTRI2; PMID 33791023, 26458995
- MAPK6 (mitogen-activated protein kinase 6): ExTRI2; PMID 35022544
- EGLN2 (egl-9 family hypoxia inducible factor 2): ExTRI2 (0 up, 3 down); PMID 28036276
- KMT2D (lysine methyltransferase 2D): ExTRI2; PMID 32350066
- DEK (DEK proto-oncogene): ExTRI2; PMID 21282377
- DLL1 (delta like canonical Notch ligand 1): ExTRI2; PMID 37082613
- NDE1 (nudE neurodevelopment protein 1): ExTRI2 (0 up, 3 down); PMID 26206584, 34518642
- NFE2L3 (NFE2 like bZIP transcription factor 3): ExTRI2; PMID 26306035
- CCL2 (C-C motif chemokine ligand 2): ExTRI2 (3 up, 4 down); PMID 25555218, 31246581, 31943636, 26405580
- HNRNPD (heterogeneous nuclear ribonucleoprotein D): ExTRI2; PMID 35391558
- CDX2 (caudal type homeobox 2): ExTRI2 (0 up, 3 down); PMID 27470268
- MYCN (MYCN proto-oncogene, bHLH transcription factor): ExTRI2 (1 up, 1 down); PMID 20332316, 7715655
- CTNNB1 (catenin beta 1): ExTRI2 (0 up, 3 down); PMID 33791023, 32594913, 33197299
- ZEB1 (zinc finger E-box binding homeobox 1): ExTRI2; PMID 26458995
- PARP1 (poly(ADP-ribose) polymerase 1): ExTRI2 (0 up, 2 down); PMID 36427396
- HMGB1 (high mobility group box 1): ExTRI2 (0 up, 2 down); PMID 31215394
- ACTA1 (actin alpha 1, skeletal muscle): ExTRI2; PMID 37082613
- VEGFA (vascular endothelial growth factor A): ExTRI2 (0 up, 6 down); PMID 33791023, 36991467, 24899509
- CCND1 (cyclin D1): ExTRI2; PMID 32592202, 24899509
- PLK1 (polo like kinase 1): ExTRI2; PMID 27409838, 7715689
- KDR (kinase insert domain receptor): ExTRI2 (0 up, 2 down); PMID 33791023
- ABCB1 (ATP binding cassette subfamily B member 1): ExTRI2; PMID 32457290
- BMP2 (bone morphogenetic protein 2): ExTRI2; PMID 36989847
- MAP4 (microtubule associated protein 4): ExTRI2 (0 up, 2 down); PMID 36991467
- KLF5 (KLF transcription factor 5): ExTRI2 (1 up, 10 down); PMID 30791487, 29782853, 34998785, 22912667, 20484041, 21503901, 23676439, 26079537 and 4 more
- PIM1 (Pim-1 proto-oncogene, serine/threonine kinase): ExTRI2; PMID 28069035
- IFNGR1 (interferon gamma receptor 1): ExTRI2; PMID 32284542
- FGFBP1 (fibroblast growth factor binding protein 1): ExTRI2 (0 up, 3 down); PMID 20484041, 31911852, 34117747
- CEBPD (CCAAT enhancer binding protein delta): ExTRI2; PMID 27181204
- SIRT1 (sirtuin 1): ExTRI2 (0 up, 2 down); PMID 35348966
- PCNA (proliferating cell nuclear antigen): ExTRI2 (1 up, 1 down); PMID 36481094, 17326833
- HSF1 (heat shock transcription factor 1): ExTRI2; PMID 31244938, 30284149
- PKM (pyruvate kinase M1/2): ExTRI2; PMID 36718661, 32853822
- ESRRA (estrogen related receptor alpha): ExTRI2 (1 up, 1 down); PMID 35440636
- ATF4 (activating transcription factor 4): ExTRI2; PMID 31088832
- SPI1 (Spi-1 proto-oncogene): ExTRI2; PMID 33188146
- EGR1 (early growth response 1): ExTRI2 (1 up, 3 down); PMID 36240645
- RUNX2 (RUNX family transcription factor 2): ExTRI2; PMID 32572904
- ABCC3 (ATP binding cassette subfamily C member 3): ExTRI2 (0 up, 2 down); PMID 25586348
- TCF4 (transcription factor 4): ExTRI2; PMID 28949784
- SP7 (Sp7 transcription factor): ExTRI2; PMID 32931083
- MYC (MYC proto-oncogene, bHLH transcription factor): ExTRI2 (7 up, 57 down); PMID 24879440, 30791487, 21460851, 31938126, 25622249, 32218606, 16863506, 32907612 and 86 more
- NR4A1 (nuclear receptor subfamily 4 group A member 1): ExTRI2 (0 up, 2 down); PMID 33271455
- STAT2 (signal transducer and activator of transcription 2): ExTRI2; PMID 31843895
- CDK2 (cyclin dependent kinase 2): ExTRI2 (0 up, 2 down); PMID 19318554, 16818231
- MITF (melanocyte inducing transcription factor): ExTRI2; PMID 29665239
- ANXA2 (annexin A2): ExTRI2 (0 up, 2 down); PMID 36758484
- PTCRA (pre T cell antigen receptor alpha): ExTRI2; PMID 20861909
- NQO1 (NAD(P)H quinone dehydrogenase 1): ExTRI2; PMID 26306035
- NDRG1 (N-myc downstream regulated 1): ExTRI2; PMID 25458846
- SCD (stearoyl-CoA desaturase): ExTRI2; PMID 33271455
- CDH1 (cadherin 1): ExTRI2 (1 up, 3 down); PMID 29355657, 23670162, 33791023, 26458995, 27178741
- NFKB2 (nuclear factor kappa B subunit 2): ExTRI2 (0 up, 3 down); PMID 22864569, 22708077
- CRLF2 (cytokine receptor like factor 2): ExTRI2; PMID 30578688
- CDKN2A (cyclin dependent kinase inhibitor 2A): ExTRI2 (1 up, 1 down); PMID 35058228, 25622904
- BCL2 (BCL2 apoptosis regulator): ExTRI2 (0 up, 2 down); PMID 26467103, 28069035, 36481094
- EZH2 (enhancer of zeste 2 polycomb repressive complex 2 subunit): ExTRI2 (1 up, 2 down); PMID 28242758, 34802056
- CCDC6 (coiled-coil domain containing 6): ExTRI2; PMID 32592202, 25885523, 31113922, 23108047
- TGIF1 (TGFB induced factor homeobox 1): ExTRI2 (0 up, 2 down); PMID 34998785, 21503901, 23676439, 20622901
- SIK2 (salt inducible kinase 2): ExTRI2 (0 up, 3 down); PMID 32437091
- KPNA2 (karyopherin subunit alpha 2): ExTRI2 (0 up, 3 down); PMID 37432596
- CRTC2 (CREB regulated transcription coactivator 2): ExTRI2; PMID 33159039
- ZFP36 (ZFP36 zinc finger CCCH-type): ExTRI2; PMID 31679460
- AURKB (aurora kinase B): ExTRI2 (0 up, 5 down); PMID 23095493, 29427543, 31967936
- PECAM1 (platelet and endothelial cell adhesion molecule 1): ExTRI2; PMID 33791023
- COL1A1 (collagen type I alpha 1 chain): ExTRI2; PMID 23955342
- RCAN1 (regulator of calcineurin 1): ExTRI2 (0 up, 2 down); PMID 22426484, 25546086
- TP53 (tumor protein p53): ExTRI2 (0 up, 2 down); PMID 26354767, 36104351, 25860929
- BRAF (B-Raf proto-oncogene, serine/threonine kinase): ExTRI2; PMID 37681873, 32907612, 23154983
- MCL1 (MCL1 apoptosis regulator, BCL2 family member): ExTRI2 (3 up, 11 down); PMID 32907612, 33822486, 37315743, 29427543, 35830716, 33471866, 35820501, 30302867 and 13 more
- SOX9 (SRY-box transcription factor 9): ExTRI2 (1 up, 5 down); PMID 35840806, 36775446, 27625374, 27566146, 32572904
- BCL2L11 (BCL2 like 11): ExTRI2 (1 up, 1 down); PMID 23228967, 32005754
- NOTCH3 (notch receptor 3): ExTRI2 (0 up, 2 down); PMID 20861909, 29200162
- HSPA4 (heat shock protein family A (Hsp70) member 4): ExTRI2; PMID 30284149
- CREB3L1 (cAMP responsive element binding protein 3 like 1): ExTRI2; PMID 23955342
- DDX11 (DEAD/H-box helicase 11): ExTRI2; PMID 22710716
- ENO1 (enolase 1): ExTRI2 (1 up, 2 down); PMID 26097998, 35844805
- YAP1 (Yes1 associated transcriptional regulator): ExTRI2 (1 up, 2 down); PMID 32592202, 27764699, 24884509, 31195063
- SREBF2 (sterol regulatory element binding transcription factor 2): ExTRI2, GOA; PMID 23823476, 36176395
- AHSG (alpha 2-HS glycoprotein): ExTRI2; PMID 29475832
- GATA3 (GATA binding protein 3): ExTRI2 (0 up, 2 down); PMID 24820417, 32152552
- CRY2 (cryptochrome circadian regulator 2): ExTRI2 (0 up, 3 down); PMID 25855785, 32776544
- KCNMA1 (potassium calcium-activated channel subfamily M alpha 1): ExTRI2 (0 up, 2 down); PMID 34181803, 29713287
- MYB (MYB proto-oncogene, transcription factor): ExTRI2 (0 up, 5 down); PMID 22998187, 21092141, 19421138, 18765672
- PADI2 (peptidyl arginine deiminase 2): ExTRI2 (0 up, 3 down); PMID 32248654
- HES1 (hes family bHLH transcription factor 1): ExTRI2 (0 up, 5 down); PMID 20861909, 29200162, 24899509, 19340001
- GATA4 (GATA binding protein 4): ExTRI2; PMID 31883011
- PPARGC1A (PPARG coactivator 1 alpha): ExTRI2 (1 up, 3 down); PMID 25204433, 18198341, 25918410, 36427396
- HK1 (hexokinase 1): ExTRI2; PMID 36718661
- PDCD1 (programmed cell death 1): ExTRI2; PMID 36104103
- KLF13 (KLF transcription factor 13): ExTRI2 (0 up, 2 down); PMID 27041562, 37029927
- TRIM24 (tripartite motif containing 24): ExTRI2; PMID 35293097
- IDH1 (isocitrate dehydrogenase (NADP(+)) 1): ExTRI2 (0 up, 2 down); PMID 34737211
- TGFB1 (transforming growth factor beta 1): ExTRI2 (0 up, 3 down); PMID 35069531
- STAT3 (signal transducer and activator of transcription 3): ExTRI2; PMID 23820376
- TNF (tumor necrosis factor): ExTRI2 (1 up, 4 down); PMID 35651754, 32900488
- CSF3R (colony stimulating factor 3 receptor): ExTRI2 (0 up, 2 down); PMID 23820376
- SREBF1 (sterol regulatory element binding transcription factor 1): ExTRI2, GOA (3 up, 8 down); PMID 23823476, 33537812, 35402194, 19126544, 25893295, 16825193
- MMP3 (matrix metallopeptidase 3): ExTRI2; PMID 36991467
- AURKA (aurora kinase A): ExTRI2 (2 up, 7 down); PMID 17326833, 33822486, 16863506, 25512615, 18391985, 17457043, 30018032, 30086763 and 3 more
- KDM5C (lysine demethylase 5C): ExTRI2; PMID 33042830
- NOTCH1 (notch receptor 1): ExTRI2 (4 up, 22 down); PMID 34998785, 28407575, 29427543, 37681873, 30854619, 21460851, 25955618, 30510140 and 21 more
- TP63 (tumor protein p63): ExTRI2 (0 up, 3 down); PMID 32291316, 20571051
- BCL2L1 (BCL2 like 1): ExTRI2; PMID 28069035
- CEBPA (CCAAT enhancer binding protein alpha): ExTRI2; PMID 20534483
- MTDH (metadherin): ExTRI2; PMID 29534580
- MIR27A (microRNA 27a): ExTRI2; PMID 29782853
- SNAI1 (snail family transcriptional repressor 1): ExTRI2 (1 up, 2 down); PMID 26458995, 31113922, 32669331, 29355657
- JUN (Jun proto-oncogene, AP-1 transcription factor subunit): ExTRI2 (3 up, 20 down); PMID 30791487, 16023596, 21460851, 33822486, 31938126, 21282377, 19420964, 20935640 and 29 more
- MBP (myelin basic protein): ExTRI2; PMID 36924565
- NOX1 (NADPH oxidase 1): ExTRI2 (0 up, 7 down); PMID 37262995, 34164520, 31445163
- SNAI2 (snail family transcriptional repressor 2): ExTRI2; PMID 33791023
- DLL4 (delta like canonical Notch ligand 4): ExTRI2; PMID 22848434
- AKT1 (AKT serine/threonine kinase 1): ExTRI2; PMID 36176395, 33894415
- HSPB1 (heat shock protein family B (small) member 1): ExTRI2; PMID 30284149
- DTX1 (deltex E3 ubiquitin ligase 1): ExTRI2 (0 up, 2 down); PMID 20861909, 19340001
- KLF10 (KLF transcription factor 10): ExTRI2; PMID 29198712

Targets with no sign in the literature, given a negative sign by the database's default rules (49):
- VDAC3 (voltage dependent anion channel 3): ExTRI2; PMID 35280682, 34869326
- APC (APC regulator of Wnt signaling pathway): ExTRI2; PMID 23670162
- BUB1B (BUB1 mitotic checkpoint serine/threonine kinase B): ExTRI2; PMID 26354767
- FLI1 (Fli-1 proto-oncogene, ETS transcription factor): ExTRI2; PMID 22328159, 21196523, 12553912
- POU5F1 (POU class 5 homeobox 1): ExTRI2; PMID 22912667
- MIR223 (microRNA 223): ExTRI2; PMID 20826802, 28846828
- HDAC7 (histone deacetylase 7): ExTRI2; PMID 34288252
- CCNE2 (cyclin E2): ExTRI2; PMID 19084516
- WDR5 (WD repeat domain 5): ExTRI2; PMID 36395886
- LATS2 (large tumor suppressor kinase 2): ExTRI2; PMID 18391985
- JUNB (JunB proto-oncogene, AP-1 transcription factor subunit): ExTRI2; PMID 25622904, 22710716
- NOTCH4 (notch receptor 4): ExTRI2; PMID 17326833
- NONO (non-POU domain containing octamer binding): ExTRI2; PMID 29150959
- SMARCA4 (SWI/SNF related BAF chromatin remodeling complex subunit ATPase 4): ExTRI2; PMID 30177679, 32071290
- MIR15B (microRNA 15b): ExTRI2; PMID 32049388
- DISC1 (DISC1 scaffold protein): ExTRI2; PMID 28727686
- FOSL1 (FOS like 1, AP-1 transcription factor subunit): ExTRI2; PMID 34992218
- CDCA2 (cell division cycle associated 2): ExTRI2; PMID 31967936
- BGN (biglycan): ExTRI2; PMID 35273678
- GFI1 (growth factor independent 1 transcriptional repressor): ExTRI2; PMID 31289136
- MXD1 (MAX dimerization protein 1): ExTRI2; PMID 23112173
- VIM (vimentin): ExTRI2; PMID 26458995
- TCF7L2 (transcription factor 7 like 2): ExTRI2; PMID 37589076
- FAAP20 (FA core complex associated protein 20): ExTRI2; PMID 27232758
- KLF2 (KLF transcription factor 2): ExTRI2; PMID 23567558
- FOXP3 (forkhead box P3): ExTRI2; PMID 33438204
- MMP13 (matrix metallopeptidase 13): ExTRI2; PMID 29097832
- YTHDF2 (YTH N6-methyladenosine RNA binding protein F2): ExTRI2; PMID 33658012
- ORC1 (origin recognition complex subunit 1): ExTRI2; PMID 31010381
- ZMIZ1 (zinc finger MIZ-type containing 1): ExTRI2; PMID 32437091
- CEACAM5 (CEA cell adhesion molecule 5): ExTRI2; PMID 29910683
- GINS4 (GINS complex subunit 4): ExTRI2; PMID 37866880
- MYRF (myelin regulatory factor): ExTRI2; PMID 29472293
- CDC7 (cell division cycle 7): ExTRI2; PMID 37866880
- STYX (serine/threonine/tyrosine interacting protein): ExTRI2; PMID 30981757
- PA2G4 (proliferation-associated 2G4): ExTRI2; PMID 28209614
- ACTL6A (actin like 6A): ExTRI2; PMID 36159747
- NF1 (neurofibromin 1): ExTRI2; PMID 22118770
- TOP2A (DNA topoisomerase II alpha): ExTRI2; PMID 24165483
- RHOB (ras homolog family member B): ExTRI2; PMID 30601691
- CENPE (centromere protein E): ExTRI2; PMID 38008853
- MDC1 (mediator of DNA damage checkpoint 1): ExTRI2; PMID 34974185
- RHOA (ras homolog family member A): ExTRI2; PMID 26458995
- LEF1 (lymphoid enhancer binding factor 1): ExTRI2; PMID 37589076
- STAT4 (signal transducer and activator of transcription 4): ExTRI2; PMID 33894415
- ARL6IP5 (ARF like GTPase 6 interacting protein 5): ExTRI2; PMID 36147468
- CCNL1 (cyclin L1): ExTRI2; PMID 36278408
- KLF7 (KLF transcription factor 7): ExTRI2; PMID 30838725
- MMP2 (matrix metallopeptidase 2): ExTRI2; PMID 29097832
